Organism: Burkholderia mallei (strain ATCC 23344)

Member: Fructose-1,6-bisphosphatase class 1, gene fbp (BMA0469), UniProt Q62LZ0, EC 3.1.3.11
  beta-D-fructose 1,6-bisphosphate + H2O = beta-D-fructose 6-phosphate + phosphate [RHEA:11064]
  Cofactors: Mg(2+)
  Location: Cytoplasm
  Evidence for the pathway: by sequence model
Member: Phosphoenolpyruvate carboxykinase [GTP], gene pckG (BMA3042), UniProt Q62FI7, EC 4.1.1.32
  oxaloacetate + GTP = phosphoenolpyruvate + GDP + CO2 [RHEA:10388]
  Cofactors: Mn(2+)
  Location: Cytoplasm
  Evidence for the pathway: by sequence model
Member: Glucose-6-phosphate isomerase, gene pgi (BMA1449), UniProt Q62JL8, EC 5.3.1.9
  alpha-D-glucose 6-phosphate = beta-D-fructose 6-phosphate [RHEA:11816]
  Location: Cytoplasm
  Function: Catalyzes the reversible isomerization of glucose-6-phosphate to fructose-6-phosphate.
  Evidence for the pathway: by sequence model

Pathway: gluconeogenesis (carbohydrate biosynthesis) in Burkholderia mallei (strain ATCC 23344).
